MNXR129816: alpha-methylacyl-CoA racemase

Reaction: (R)-Trihydroxycoprostanoyl-CoA = (S)-Trihydroxycoprostanoyl-CoA
Not balanced or not checked.
EC numbers: 5.1.99.4 (alpha-methylacyl-CoA racemase)

The same reaction in each source database:
- SABIO-RK 10542: (S)-Trihydroxycoprostanoyl-CoA = (R)-Trihydroxycoprostanoyl-CoA
